pib1
Schizosaccharomyces pombe, Gene Ontology annotations (PomBase)

Regulator gene: SPBC36B7.05c, ubiquitin-protein ligase E/phosphatidylinositol(3)-phosphate binding protein

Targets (1):
- sec3 (SPAC17G8.12), exocyst complex subunit Sec3: target of ubiquitin protein ligase activity, genetic interaction, during or as part of cytoplasm protein quality control by the ubiquitin-proteasome system, PMID 28765280
